Left side:
- L-seryl-tRNA(Ser): GENERIC:9703; reactive part 3'-(L-seryl)adenylyl group (CHEBI:78533)
- acetyl-CoA [acetyl-CoA(4−)]: CHEBI:57288; formula C23H34N7O17P3S, charge -4; SMILES CC(=O)SCCNC(=O)CCNC(=O)[C@H](O)C(C)(C)COP(=O)([O-])OP(=O)([O-])OC[C@H]1O[C@@H](n2cnc3c(N)ncnc32)[C@H](O)[C@@H]1OP(=O)([O-])[O-]
Right side:
- N-acetyl-L-seryl-tRNA(Ser): GENERIC:19806; reactive part 3'-(N-acetyl-L-seryl)adenylyl residue (CHEBI:232072)
- CoA [coenzyme A(4−)]: CHEBI:57287; formula C21H32N7O16P3S, charge -4; SMILES CC(C)(COP(=O)([O-])OP(=O)([O-])OC[C@H]1O[C@@H](n2cnc3c(N)ncnc32)[C@H](O)[C@@H]1OP(=O)([O-])[O-])[C@@H](O)C(=O)NCCC(=O)NCCS
Reaction SMILES (left to right): *P(=O)([O-])OC[C@H]1O[C@@H](N2C=NC3=C2N=CN=C3N)[C@H](O)[C@@H]1OC(=O)[C@@H](N)CO.CC(=O)SCCNC(=O)CCNC(=O)[C@H](O)C(C)(C)COP(=O)([O-])OP(=O)([O-])OC[C@H]1O[C@@H](N2C=NC3=C2N=CN=C3N)[C@H](O)[C@@H]1OP(=O)([O-])[O-]>>*P(=O)([O-])OC[C@H]1O[C@@H](N2C=NC3=C2N=CN=C3N)[C@H](O)[C@@H]1OC(=O)[C@H](CO)NC(C)=O.CC(C)(COP(=O)([O-])OP(=O)([O-])OC[C@H]1O[C@@H](N2C=NC3=C2N=CN=C3N)[C@H](O)[C@@H]1OP(=O)([O-])[O-])[C@@H](O)C(=O)NCCC(=O)NCCS
Status: approved, chemically balanced.

Literature: PMID:29777131

These participants make up RHEA:82075: L-seryl-tRNA(Ser) + acetyl-CoA = N-acetyl-L-seryl-tRNA(Ser) + CoA
Specific form of: L-alpha-aminoacyl-tRNA + acetyl-CoA = N-acetyl-L-alpha-aminoacyl-tRNA + CoA + H(+) (RHEA:82059)
